beta-D-GlcNAc-(1->3)-alpha-D-Gal-(1->3)-GalNAc-PP-Und (cpd47262) in ModelSEED biochemistry

formula C77H126N2O22P2, charge -2, mass 1493.79; SMILES CC(=O)N[C@H]1[C@H](O[C@H]2[C@@H](O)[C@@H](CO)O[C@H](O[C@H]3[C@@H](O)[C@@H](CO)O[C@H](OP(=O)([O-])OP(=O)([O-])OC/C=C(/C)CC/C=C(/C)CC/C=C(/C)CC/C=C(/C)CC/C=C(/C)CC/C=C(/C)CC/C=C(/C)CC/C=C(/C)CC/C=C(\C)CC/C=C(\C)CCC=C(C)C)[C@@H]3NC(C)=O)[C@@H]2O)O[C@H](CO)[C@@H](O)[C@@H]1O; InChIKey CKEPHKXVIIVUID-NHJMERGCSA-L

Synonyms: N-acetyl-beta-D-glucosaminyl-[1->3]-alpha-D-galactosyl-[1->3]-N-acetyl-alpha-D-galactosamine-diphospho-ditrans,octacis-undecaprenol

MetaCyc CPD-24094

Formed in:
- UDP-N-acetylglucosamine + alpha-D-Gal-(1->3)-alpha-D-GalNAc-PP-Und <=> UDP + H+ + beta-D-GlcNAc-(1->3)-alpha-D-Gal-(1->3)-GalNAc-PP-Und (rxn60322)
Consumed in:
- UDP-D-galactopyranose + beta-D-GlcNAc-(1->3)-alpha-D-Gal-(1->3)-GalNAc-PP-Und <=> UDP + H+ + beta-D-galactosyl-[1->3]-N-acetyl-beta-D-glucosaminyl-[1->3]-alpha-D-galactosyl-[1->3]-N-acetyl-D-galactosamine (rxn57965)